MNXR201707: reaction in the MetaNetX namespace

Reaction: taurocholate (MNXM1104296) [side 1] + glutathione (MNXM490899) [side 2] = taurocholate (MNXM1104296) [side 2] + glutathione (MNXM490899) [side 1]
Mass and charge balanced. Transport between compartments.
Compounds:
- taurocholate (MNXM1104296; chebi:36257), C26H44NO7S, charge -1, SMILES C[C@H](CCC(=O)NCCS(=O)(=O)[O-])[C@H]1CC[C@H]2[C@@H]3[C@H](O)C[C@@H]4C[C@H](O)CC[C@]4(C)[C@H]3C[C@H](O)[C@]12C
- glutathione (MNXM490899; chebi:57925), C10H16N3O6S, charge -1, SMILES [NH3+][C@@H](CCC(=O)N[C@@H](CS)C(=O)NCC(=O)[O-])C(=O)[O-]

The same reaction in each source database:
- Rhea 72311: taurocholate(out) + glutathione(in) = taurocholate(in) + glutathione(out)
